Pathway: L-lysine biosynthesis via DAP pathway
Organism: Bacillus thuringiensis (strain Al Hakam)

Class: Amino-acid biosynthesis

Sub-pathway: (S)-tetrahydrodipicolinate from L-aspartate
Step 4 of 4: 4-hydroxy-tetrahydrodipicolinate reductase, gene dapB (BALH_1386), UniProt A0RBY6, EC 1.17.1.8
  (S)-2,3,4,5-tetrahydrodipicolinate + NAD(+) + H2O = (2S,4S)-4-hydroxy-2,3,4,5-tetrahydrodipicolinate + NADH + H(+) [RHEA:35323]
  (S)-2,3,4,5-tetrahydrodipicolinate + NADP(+) + H2O = (2S,4S)-4-hydroxy-2,3,4,5-tetrahydrodipicolinate + NADPH + H(+) [RHEA:35331]
  Location: Cytoplasm
  Evidence for the pathway: by sequence model

Sub-pathway: LL-2,6-diaminopimelate from (S)-tetrahydrodipicolinate (acetylase route)
Step 1 of 3: 2,3,4,5-tetrahydropyridine-2,6-dicarboxylate N-acetyltransferase, gene dapH (BALH_3603), UniProt A0RHZ3, EC 2.3.1.89
  (S)-2,3,4,5-tetrahydrodipicolinate + acetyl-CoA + H2O = L-2-acetamido-6-oxoheptanedioate + CoA [RHEA:13085]
  Evidence for the pathway: by sequence model
Step 3 of 3: N-acetyldiaminopimelate deacetylase, gene BALH_3602, UniProt A0RHZ2, EC 3.5.1.47
  N-acetyl-(2S,6S)-2,6-diaminopimelate + H2O = (2S,6S)-2,6-diaminopimelate + acetate [RHEA:20405]
  Evidence for the pathway: by sequence model

Sub-pathway: DL-2,6-diaminopimelate from LL-2,6-diaminopimelate
Step 1 of 1: Diaminopimelate epimerase, gene dapF (BALH_4473), UniProt A0RKC7, EC 5.1.1.7
  (2S,6S)-2,6-diaminopimelate = meso-2,6-diaminopimelate [RHEA:15393]
  Location: Cytoplasm
  Function: Catalyzes the stereoinversion of LL-2,6-diaminopimelate (L,L-DAP) to meso-diaminopimelate (meso-DAP), a precursor of L-lysine and an essential component of the bacterial peptidoglycan.
  Evidence for the pathway: by sequence model
